Proposed scheme illustrating the distinct roles of AKT1/2 in CRC and their modulation by CTD
Targeting AKT with costunolide suppresses the growth of colorectal cancer cells and induces apoptosis in vitro and in vivo. Hai Huang, et al. J Exp Clin Cancer Res. 2021;40:114. PMC8010944, F9

A proposed scheme illustrating the distinct roles of AKT1/2 in CRC and their modulation by CTD. AKT is activated by upstream kinases. Receptor tyrosine kinase (RTK) or PI3K stimulates AKT, thereby promoting cell proliferation and the cell cycle, preventing apoptosis. Targeting AKT with CTD exerts its potential anticancer effect to induce cell cycle arrest and apoptosis and inhibit cell proliferation through the dependent or independent AKT pathway

Candidate Homo sapiens genes, from OCR of the figure and alias matching: PIK3CA, PIK3CB, PIK3CD, PIK3CG, PIK3R3, PIK3R4, PIK3R5, PIK3R6, PIK3R1, PIK3R2, CTD, AKT1, AKT2, AKT3, MDM2, TP53, TP63, TP73
